MNXR147881: ITP:D-hexose 6-phosphotransferase

Reaction: ITP (MNXM1103428) + H(+) (MNXM1) + hexopyranose (MNXM727742) = IDP (MNXM1104559) + D-Allose 6-phosphate (MNXM729665)
Mass and charge balanced.
Compounds:
- ITP (MNXM1103428; chebi:61402), C10H11N4O14P3, charge -4, SMILES O=C1NC=NC2=C1N=CN2[C@@H]1O[C@H](COP(=O)([O-])OP(=O)([O-])OP(=O)([O-])[O-])[C@@H](O)[C@H]1O
- H(+) (MNXM1; mnx:PROTON), H, charge 1, SMILES [H+]
- hexopyranose (MNXM727742; chebi:167473), C6H12O6, charge 0, SMILES OCC1OC(O)C(O)C(O)C1O
- IDP (MNXM1104559; chebi:58280), C10H11N4O11P2, charge -3, SMILES O=C1NC=NC2=C1N=CN2[C@@H]1O[C@H](COP(=O)([O-])OP(=O)([O-])[O-])[C@@H](O)[C@H]1O
- D-Allose 6-phosphate (MNXM729665; keggC:C02962), C6H13O9P, charge 0, SMILES O=P(O)(O)OC[C@H]1OC(O)[C@H](O)[C@H](O)[C@@H]1O
EC numbers: 2.7.1.1 (hexokinase)

The same reaction in each source database:
- KEGG R02849 (ITP:D-hexose 6-phosphotransferase): ITP + D-Hexose <=> IDP + D-Hexose 6-phosphate
- ModelSEED rxn02043 (ITP:D-hexose 6-phosphotransferase; R02849): ITP + D-Hexose = H+ + IDP + D-Hexose 6-phosphate
